cgtR9 regulon
Corynebacterium glutamicum ATCC 13032, CoryneRegNet 7

Regulator gene: cg3285

Activated targets (9):
- cg3281: experimental, PMID 21799779
- cgtR9 (cg3285): site tgaagatttgatgaagattt, experimental, PMID 21799779
- cg3280: predicted
- cg3282: experimental, PMID 21799779
- cgtS9 (cg3284): experimental, PMID 21799779
- cg3287: experimental, PMID 21799779
- cg3289: experimental, PMID 21799779
- cg3286: site tgaagatttgatgaagattt, experimental, PMID 21799779
- cg3288: experimental, PMID 21799779
